SCML2: innate immunity interactions
Curated in InnateDB. Organism: Homo sapiens.

- RNF2 (RING1B) physically associates with SCML2 (physical association). anti bait coimmunoprecipitation, epithelial cell, prostate gland, PMID 24457600